Transport systems of one family in the Transporter Classification Database (Putative transport proteins).

Auxin binding protein receptor (ABP-R; ABP1) of 198 aas and 1 N-terminal TMS. ABP1 is the auxin receptor for TMK1-based cell-surface signalling, which mediates the global phospho-response and auxin canalization (see Family description (Friml et al. 2022)).
Example: ABP1 of Arabidopsis thaliana
Substrates: auxin
Protein: ERABP1 (P33487) - Auxin-binding protein 1 - Arabidopsis thaliana (Mouse-ear cress) - 1 TMS - Endoplasmic reticulum lumen

Cupin domain-containing protein, CDP, of 158 aas
Example: CDP of Lacunisphaera sp.
Substrates: auxin
Protein: MBP7481090.1 - MAG: cupin domain-containing protein - Lacunisphaera sp.

Cupin domain-containing protein of 114 aas.
Example: CDP of Planctomycetes bacterium
Protein: MCH7559695.1 - MAG: cupin domain-containing protein - Planctomycetes bacterium

Cupin domain-containing protein, CDP. of 163 aa
Example: CDP of Verrucomicrobia bacterium
Protein: MBS0605543.1 - MAG: cupin domain-containing protein - Verrucomicrobia bacterium - 1 TMS

Cupin domain-containing protein of 123 aas.
Example: CDP of Candidatus Bathyarchaeota archaeon
Protein: HDD72125.1 - MAG TPA: cupin domain-containing protein - Candidatus Bathyarchaeota archaeon

Cupin domain-containing protein, CDP, of 182 aa
Example: CDP of Acidobacteriaceae bacterium (soil metagenome)
Protein: NUQ28771.1 - MAG: cupin domain-containing protein - Acidobacteriaceae bacterium

Cupin domain-containing protein, CDP, of 181 aa
Example: CDP of Hungatella effluvii
Protein: WP_110324581.1 - cupin domain-containing protein - Hungatella effluvii

Cupin domain-containing protein, CDP, of 399 aas.
Example: CDP of Dehalococcoidia bacterium (fossil metagenome)
Protein: MPZ51052.1 - MAG: cupin domain-containing protein - Dehalococcoidia bacterium

Cupin domain-containing protein, CDP, of 266 aas.
Example: CDP of unclassified Streptomyces
Protein: WP_018894818.1 - MULTISPECIES: cupin domain-containing protein - unclassified Streptomyces

The entry described above is The Plant Auxin Binding Protein Receptor (P-ABP-R) Family (TC 9.B.443).